# Bismuth subcitrate potassium (USAN)
KEGG drug D09739

Properties:
Formula: (C6H5O7)2. Bi. 5K
Exact mass: 781.8060
Mol weight: 782.67

Efficacy:
Anti-ulcerative

Interactions:
DDI search

Classification:
Anatomical Therapeutic Chemical (ATC) classification > A ALIMENTARY TRACT AND METABOLISM > A02 DRUGS FOR ACID RELATED DISORDERS > A02B DRUGS FOR PEPTIC ULCER AND GASTRO-OESOPHAGEAL REFLUX DISEASE (GORD) > A02BX Other drugs for peptic ulcer and gastro-oesophageal reflux disease (GORD) > A02BX05 Bismuth subcitrate

Comment:
ATC code: A02BX05
Chemical structure group: DG00027
Product (mixture): D10245<US>

Cross-references:
CAS: 880149-29-1
PubChem: 124490479
LigandBox: D09739
